Bitis arietans Snake Venom and Kn-Ba, a Snake Venom Serine Protease, Induce the Production of Inflammatory Mediators in THP-1 Macrophages
Bitis arietans Snake Venom and Kn-Ba, a Snake Venom Serine Protease, Induce the Production of Inflammatory Mediators in THP-1 Macrophages. Ângela Alice Amadeu Megale, et al. Toxins (Basel). 2021 Dec;13(12):906. PMC8705107, F8

Comparative overview of the inflammatory profiles induced by BaV and Kn-Ba in THP-1 macrophages. THP-1 macrophages were treated with BaV (left; blue) and Kn-Ba (right; red) resulting in the synthesis and secretion of the indicated cytokines, chemokines, and PGE2. The mediators highlighted in larger size were produced by both stimuli, but at higher levels at the evidenced side. Both stimuli induced the production and release of IL-1β, indicating the inflammasomes pathway activation during BaV envenomation. However, the highest production of this cytokine in response to BaV indicated the participation of other venom components in this process. The schematic art pieces used in this figure were provided by Servier Medical art. Servier Medical Art by Servier is licensed under a Creative Commons Attribution 4.0 Unported License.

Text mining of the figure suggests these Homo sapiens genes: TNF, IL1B, CCL5, CXCL8, GLI2, ITGAM, IL6, CCL2, CXCL10
